RHEA:77391: alpha-Neu5Ac-(2->3)-beta-D-Gal-(1->4)-6S-D-GlcNAc + CMP-N-acetyl-beta-neuraminate = alpha-Neu5Ac-(2->8)-alpha-Neu5Ac-(2->3)-beta-D-Gal-(1->4)-6S-D-GlcNAc + CMP + H(+)

Left side:
- alpha-Neu5Ac-(2->3)-beta-D-Gal-(1->4)-6S-D-GlcNAc [α-N-acetylneuraminyl-(2→3)-β-D-galactosyl-(1→4)-N-acetyl-D-glucosamine 6-sulfate(2−)]: CHEBI:197340; formula C25H40N2O22S, charge -2; SMILES CC(=O)N[C@H]1[C@H]([C@H](O)[C@H](O)CO)O[C@@](O[C@@H]2[C@H](O)[C@@H](O)[C@H](O[C@H]3[C@H](O)[C@@H](NC(C)=O)C(O)O[C@@H]3COS(=O)(=O)[O-])O[C@@H]2CO)(C(=O)[O-])C[C@@H]1O
- CMP-N-acetyl-beta-neuraminate [CMP-N-acetyl-β-neuraminate(2−)]: CHEBI:57812; formula C20H29N4O16P, charge -2; SMILES CC(=O)N[C@H]1[C@H]([C@H](O)[C@H](O)CO)O[C@](OP(=O)([O-])OC[C@H]2O[C@@H](n3ccc(N)nc3=O)[C@H](O)[C@@H]2O)(C(=O)[O-])C[C@@H]1O
Right side:
- alpha-Neu5Ac-(2->8)-alpha-Neu5Ac-(2->3)-beta-D-Gal-(1->4)-6S-D-GlcNAc [α-N-acetylneuraminyl-(2→8)-α-N-acetylneuraminyl-(2→3)-β-D-galactosyl-(1→4)-N-acetyl-D-glucosamine 6-sulfate(3−)]: CHEBI:197339; formula C36H56N3O30S, charge -3; SMILES CC(=O)N[C@H]1[C@H]([C@H](O)[C@H](O)CO)O[C@@](O[C@H](CO)[C@@H](O)[C@@H]2O[C@@](O[C@@H]3[C@H](O)[C@@H](O)[C@H](O[C@H]4[C@H](O)[C@@H](NC(C)=O)C(O)O[C@@H]4COS(=O)(=O)[O-])O[C@@H]3CO)(C(=O)[O-])C[C@H](O)[C@H]2NC(C)=O)(C(=O)[O-])C[C@@H]1O
- CMP [cytidine 5'-monophosphate(2−)]: CHEBI:60377; formula C9H12N3O8P, charge -2; SMILES Nc1ccn([C@@H]2O[C@H](COP(=O)([O-])[O-])[C@@H](O)[C@H]2O)c(=O)n1
- H(+) [hydron]: CHEBI:15378; formula H, charge 1; SMILES [H+]
Reaction SMILES (left to right): [H][C@@]1([C@H](O)[C@H](O)CO)O[C@@](O[C@@H]2[C@H](O)[C@@H](O)[C@H](O[C@H]3[C@H](O)[C@@H](NC(C)=O)C(O)O[C@@H]3COS(=O)(=O)[O-])O[C@@H]2CO)(C(=O)[O-])C[C@H](O)[C@H]1NC(C)=O.[H][C@@]1([C@H](O)[C@H](O)CO)O[C@](OP(=O)([O-])OC[C@H]2O[C@@H](N3C=CC(N)=NC3=O)[C@H](O)[C@@H]2O)(C(=O)[O-])C[C@H](O)[C@H]1NC(C)=O>>[H][C@@]1([C@H](O)[C@H](O)CO)O[C@@](O[C@H](CO)[C@@H](O)[C@]2([H])O[C@@](O[C@@H]3[C@H](O)[C@@H](O)[C@H](O[C@H]4[C@H](O)[C@@H](NC(C)=O)C(O)O[C@@H]4COS(=O)(=O)[O-])O[C@@H]3CO)(C(=O)[O-])C[C@H](O)[C@H]2NC(C)=O)(C(=O)[O-])C[C@H](O)[C@H]1NC(C)=O.NC1=NC(=O)N([C@@H]2O[C@H](COP(=O)([O-])[O-])[C@@H](O)[C@H]2O)C=C1.[H+]
Status: approved, chemically balanced.

Enzymes curated in Swiss-Prot (2 proteins, 2 organisms):
- Homo sapiens (Human): ST8SIA3, Alpha-N-acetylneuraminate alpha-2,8-sialyltransferase ST8SIA3 (O43173; physiological direction left-to-right; experimental; PMID:26192331)
- Pan troglodytes (Chimpanzee): ST8SIA3, Alpha-N-acetylneuraminate alpha-2,8-sialyltransferase ST8SIA3 (P61644; physiological direction left-to-right; by similarity)

Literature: PMID:26192331
